A KEGG ortholog group

[Functional classification]
KEGG Orthology (KO) > Brite Hierarchies > Protein families: genetic information processing > Ribosome biogenesis
Ribosome biogenesis > Eukaryotic type > Pre-60S particles > Other pre-60S particles

The ortholog described above: ribosome biogenesis protein ERB1
KEGG ortholog K14824
Symbol: ERB1, BOP1

[Genes in model organisms]
Homo sapiens (human): BOP1
Mus musculus (house mouse): Bop1
Drosophila melanogaster (fruit fly): CG5033
Caenorhabditis elegans (nematode): Y48B6A.1
Saccharomyces cerevisiae (budding yeast): ERB1
Arabidopsis thaliana (thale cress): AT2G40360
Rattus norvegicus (rat): Bop1
Danio rerio (zebrafish): bop1
Schizosaccharomyces pombe (fission yeast): erb1
Oryza sativa japonica (Japanese rice): BOP1

[Cross-references]
COG: COG2319

[References]
Miles TD et al. Ytm1, Nop7, and Erb1 form a complex necessary for maturation of yeast 66S preribosomes. Mol Cell Biol 25:10419-32 (2005) doi:10.1128/MCB.25.23.10419-10432.2005
Rohrmoser M et al. Interdependence of Pes1, Bop1, and WDR12 controls nucleolar localization and assembly of the PeBoW complex required for maturation of the 60S ribosomal subunit. Mol Cell Biol 27:3682-94 (2007) doi:10.1128/MCB.00172-07
